MetaCyc pathway: urate conversion to allantoin II

5 reactions in ModelSEED biochemistry, ordered through shared intermediates.

1. rxn16356 | urate,NADH:oxygen oxidoreductase (5-hydroxyisourate forming) | NADH + O2 + H+ + Urate => H2O + NAD + 5-Hydroxyisourate | EC 1.14.13.113
2. rxn04453 | 5-hydroxyisourate amidohydrolase | H2O + 5-Hydroxyisourate => H+ + 5-Hydroxy-2-oxo-4-ureido-2,5-dihydro-1H-imidazole-5-carboxylate | EC 3.5.2.17
3. rxn04456 | 2-oxo-4-hydroxy-4-carboxy-5-ureidoimidazoline decarboxylase | H+ + 5-Hydroxy-2-oxo-4-ureido-2,5-dihydro-1H-imidazole-5-carboxylate => CO2 + Allantoin | EC 4.1.1.-
4. rxn42197 | unnamed reaction | NADH + O2 + H+ + Urate <=> H2O + NAD | EC 1.14.13.113
5. rxn24134 | RXN-6201.x | H+ + 5-Hydroxy-2-oxo-4-ureido-2,5-dihydro-1H-imidazole-5-carboxylate => CO2 + (S)(+)-Allantoin | EC 4.1.1.97

Classes: Urate Degradation; Aromatic Compound Degradation; Degradation/Utilization/Assimilation